Galabiosylceramide
KEGG glycan G00497
Also called: Digalactosylceramide; Ga2Cer; (Gal)2 (Cer)1

Properties:
* Mass: 324.3 (Cer)
* Composition: (Gal)2 (Cer)1

Networks:
* Sphingolipid degradation (nt06014)

Classification:
* Lipids > SP  Sphingolipids > SP05 Neutral glycosphingolipids > SP0509 Gal- (Gala series)

Comment:
* Same as: C06126
